Pathway figure: Cellular signaling pathways associated with the mutated genes of the biliary tract cancer (BTC) cases
Paper: Targeted deep sequencing contributes to guiding personalized targeted therapy for advanced biliary tract cancer patients with non-radical resection: A real-world study. Feiling Feng, et al. Oncol Rep. 2020 Apr;43(4):1089-1102. PMC7057932, F2
Automatic matches of the figure's words to Homo sapiens gene names (unchecked): EGFR, ERBB2, ERBB4, NF1, KRAS, HRAS, PI3, PIK3R2, PTEN, ARAF, BRAF, MTOR, MYC, CDKN2A, CDKN2B, ATM, MDM2, ATR, CDK4, CDK6, CDC25A, CCND1, CHEK2, CHEK1, E2F1, RB1

Caption: Cellular signaling pathways associated with the mutated genes of the biliary tract cancer (BTC) cases. The mutated genes in 49 patients with BTCs were found to be mainly distributed in the (A) ERBB family signaling pathway and (B) cell cycle signaling pathway. Genes responsible for somatic cell variants and the proportion of mutated genes in 49 patients are indicated in the signal transduction pathway. Different types of variants are marked with different colors, such as mutation (green), gain (red), and loss (blue). EGFR, epidermal growth factor receptor; ERBB2, Erb-B2 receptor tyrosine kinase; MET, MET proto-oncogene, receptor tyrosine kinase; NF1, neurofibromin 1; KRAS, KRAS proto-oncogene, GTPase; HRAS, HRas proto-oncogene, GTPase; PIK3CA, phosphatidylinositol-4,5-bisphosphate 3-kinase catalytic subunit α; PIK3R2, phosphoinositide-3-kinase regulatory subunit 2; ARAF, A-Raf proto-oncogene, serine/threonine kinase; BRAF, B-Raf proto-oncogene, serine/threonine kinase; PTEN, phosphatase and tensin homolog; AKT, protein kinase B; mTOR, mechanistic target of rapamycin kinase; MYC, MYC proto-oncogene, bHLH transcription factor; CDKN2A, cyclin dependent kinase inhibitor 2A; CDKN2B, cyclin dependent kinase inhibitor 2B; MDM2, MDM2 proto-oncogene; TP53, tumor protein P53; ATM, ATM serine/threonine kinase; ATR, ATR serine/threonine kinase; CDC25A, cell division cycle 25A; CDK4, cyclin dependent kinase 4; CDK6, cyclin dependent kinase 6; CCND1, cyclin D1; CHEK1, checkpoint kinase 1; CHEK2, checkpoint kinase 2; E2F1, E2F transcription factor 1; RB1, RB transcriptional corepressor 1.
